Organism: Talaromyces stipitatus (strain ATCC 10500 / CBS 375.48 / QM 6759 / NRRL 1006) (Penicillium stipitatum)

Member: Ubiquinone biosynthesis protein coq4, mitochondrial, gene coq4, UniProt B8MLN6, EC 4.1.1.130
  a 4-hydroxy-3-methoxy-5-(all-trans-polyprenyl)benzoate + H(+) = a 2-methoxy-6-(all-trans-polyprenyl)phenol + CO2 [RHEA:81179]
  Cofactors: Zn(2+)
  Location: Mitochondrion inner membrane; Peripheral membrane protein; Matrix side
  Evidence for the pathway: by sequence model

Pathway: ubiquinone biosynthesis (cofactor biosynthesis) in Talaromyces stipitatus (strain ATCC 10500 / CBS 375.48 / QM 6759 / NRRL 1006) (Penicillium stipitatum).
